Possible Homo sapiens genes, matched automatically to the figure's text: MED14, MED16, CDK8, MED25

Caption: The simplified network of TFs and Mediator complex in regulating the abiotic stress responses. In response to cold stress, CBF1 activates the expression of COR genes through MED2, MED14, and MED16, which are required for the recruitment of RNA Pol II to the promoters of COR genes; In response to drought stress, CDK8 physically interact with WIN1 and RAP2.6 to positively regulate the cuticle wax biosynthesis and expression of stress-responsive genes; in contrast, MED25 negatively regulates the transcriptional activity of DREB2A and the expression of stress-responsive genes, thereby negatively contributing to the drought tolerance; in response to salt stress, ZFHD1 and MYB-like interact with MED25 to positively regulate the salt response.
Paper: Mediator Complex: A Pivotal Regulator of ABA Signaling Pathway and Abiotic Stress Response in Plants. Leelyn Chong, et al. Int J Mol Sci. 2020 Oct;21(20):7755. PMC7588972, F2
Pathway figure: Simplified network of TFs and Mediator complex in regulating the abiotic stress responses
